A drug

[Properties]
  Formula: C27H38O6
  Exact mass: 458.2668
  Mol weight: 458.59

[Efficacy]
  Anti-inflammatory, Glucocorticoid receptor agonist

[Targets]
  NR3C1 (GR)

[Pathways of the targets]
  Neuroactive ligand-receptor interaction (hsa04080)

[Class]
  Anti-inflammatory
  DG01955  Corticosteroid
  DG02068  Glucocorticoid

Name of this drug: Prednisolone tebutate (JAN/USP)
KEGG drug D00982
Also called: Hydeltra-TBA (TN)

[Classification]
  Anatomical Therapeutic Chemical (ATC) classification > A ALIMENTARY TRACT AND METABOLISM > A01 STOMATOLOGICAL PREPARATIONS > A01A STOMATOLOGICAL PREPARATIONS > A01AC Corticosteroids for local oral treatment > A01AC04 Prednisolone
  Anatomical Therapeutic Chemical (ATC) classification > A ALIMENTARY TRACT AND METABOLISM > A07 ANTIDIARRHEALS, INTESTINAL ANTIINFLAMMATORY/ANTIINFECTIVE AGENTS > A07E INTESTINAL ANTIINFLAMMATORY AGENTS > A07EA Corticosteroids acting locally > A07EA01 Prednisolone
  Anatomical Therapeutic Chemical (ATC) classification > C CARDIOVASCULAR SYSTEM > C05 VASOPROTECTIVES > C05A AGENTS FOR TREATMENT OF HEMORRHOIDS AND ANAL FISSURES FOR TOPICAL USE > C05AA Corticosteroids > C05AA04 Prednisolone
  Anatomical Therapeutic Chemical (ATC) classification > D DERMATOLOGICALS > D07 CORTICOSTEROIDS, DERMATOLOGICAL PREPARATIONS > D07A CORTICOSTEROIDS, PLAIN > D07AA Corticosteroids, weak (group I) > D07AA03 Prednisolone
  Anatomical Therapeutic Chemical (ATC) classification > D DERMATOLOGICALS > D07 CORTICOSTEROIDS, DERMATOLOGICAL PREPARATIONS > D07X CORTICOSTEROIDS, OTHER COMBINATIONS > D07XA Corticosteroids, weak, other combinations > D07XA02 Prednisolone
  Anatomical Therapeutic Chemical (ATC) classification > H SYSTEMIC HORMONAL PREPARATIONS, EXCL. SEX HORMONES AND INSULINS > H02 CORTICOSTEROIDS FOR SYSTEMIC USE > H02A CORTICOSTEROIDS FOR SYSTEMIC USE, PLAIN > H02AB Glucocorticoids > H02AB06 Prednisolone
  Anatomical Therapeutic Chemical (ATC) classification > R RESPIRATORY SYSTEM > R01 NASAL PREPARATIONS > R01A DECONGESTANTS AND OTHER NASAL PREPARATIONS FOR TOPICAL USE > R01AD Corticosteroids > R01AD02 Prednisolone
  Anatomical Therapeutic Chemical (ATC) classification > S SENSORY ORGANS > S01 OPHTHALMOLOGICALS > S01B ANTIINFLAMMATORY AGENTS > S01BA Corticosteroids, plain > S01BA04 Prednisolone
  Anatomical Therapeutic Chemical (ATC) classification > S SENSORY ORGANS > S01 OPHTHALMOLOGICALS > S01C ANTIINFLAMMATORY AGENTS AND ANTIINFECTIVES IN COMBINATION > S01CB Corticosteroids/antiinfectives/mydriatics in combination > S01CB02 Prednisolone
  Anatomical Therapeutic Chemical (ATC) classification > S SENSORY ORGANS > S02 OTOLOGICALS > S02B CORTICOSTEROIDS > S02BA Corticosteroids > S02BA03 Prednisolone
  Anatomical Therapeutic Chemical (ATC) classification > S SENSORY ORGANS > S03 OPHTHALMOLOGICAL AND OTOLOGICAL PREPARATIONS > S03B CORTICOSTEROIDS > S03BA Corticosteroids > S03BA02 Prednisolone
  Drug groups > Anti-inflammatory > DG01955  Corticosteroid > DG02068  Glucocorticoid > DG00093  Prednisolone
  Target-based classification of drugs > Nuclear receptors > Estrogen like receptors > 3-Ketosteroid receptor > NR3C1 (GR)

[Comment]
  Same as: C08182
  ATC code: A01AC04 A07EA01 C05AA04 D07AA03 D07XA02 H02AB06 R01AD02 S01BA04 S01CB02 S02BA03 S03BA02
  Chemical structure group: DG00093
  Product (DG00093): D00472<JP/US> D00980<JP/US> D00981<JP/US> D01239<JP> D03301<JP>

[Cross-references]
  CAS: 7681-14-3
  PubChem: 7848045
  LigandBox: D00982
  NIKKAJI: J8.959A
